A KEGG ortholog group

Pathways
* Two-component system (map02020)
* Quorum sensing (map02024)

Functional classification
* KEGG Orthology (KO) > Brite Hierarchies > Protein families: genetic information processing > Transcription factors
* Transcription factors > Prokaryotic type > Other transcription factors > Others

The ortholog described above: competence protein ComX
KEGG ortholog K12296
Symbol: comX1_2

References
* Martin B et al. Independent evolution of competence regulatory cascades in streptococci? Trends Microbiol 14:339-45 (2006) doi:10.1016/j.tim.2006.06.007
* Biornstad TJ and Havarstein LS. ClpC acts as a negative regulator of competence in Streptococcus thermophilus. Microbiology 157:1676-84 (2011) doi:10.1099/mic.0.046425-0
